Pathway figure: Intracellular metabolic pathway of remdesivir (GS-5734™)
Paper: Pharmacokinetic, Pharmacodynamic, and Drug-Interaction Profile of Remdesivir, a SARS-CoV-2 Replication Inhibitor. Rita Humeniuk, et al. Clin Pharmacokinet. 2021 Mar 30 :1-15. PMC8007387, F2
